Ispd: innate immunity interactions
Curated in InnateDB. Organism: Mus musculus.

Zfp322a interacts with Ispd (physical association; Ispd dna). chromatin immunoprecipitation array, embryonic stem cell line, PMID 24550733